alpha-isomethylionone
Chrysemys picta, Comparative Toxicogenomics Database, MeSH C494862

Interactions in context:
- alpha-isomethylionone inhibits the reaction [[6-fluorotestosterone co-treated with Norgestrel] binds to and results in increased activity of AR protein] (PMID 33049310)
- alpha-isomethylionone binds to and results in increased activity of ESR1 protein (PMID 33049310)
